Organism: Homo sapiens

Regulation collected from pathway and interaction resources:
STAG2 (Cohesin subunit SA-2) activates [this gene product] [DIP, HINT, HPRD, IntAct, SIGNOR, SPIKE, Wang; PMID 22885700, 25173175, 17113138, 17962804, 19629043, 20818333, 26496610, 29263825, 29867216, 31905366, 33961781, 35271311, 37081319, 11590136, 12034751, 28430577, 17145710]
PLK1 (Serine/threonine-protein kinase PLK1) activates (majority of sources) or inhibits [this gene product] [ACSN, PhosphoSite, Reactome, SIGNOR, SPIKE, Wang; PMID 11073952, 18931676, 19270156, 19622404, 19686080, 15737063, 25299182, 18616427]
ATM (Serine-protein kinase ATM) acts on [this gene product] [ACSN, SPIKE; PMID 11877377, 12607003, 15459660, 15964794, 16163361, 17303408, 23847781]
ESPL1 (Separin) activates (majority of sources) or inhibits [this gene product] [ACSN, DIP, ELM, KEGG-MEDICUS, SIGNOR, Wang; PMID 12297314, 17604273, 19342897, 19758559, 20144767, 15737063, 11509732]
WAPL (Wings apart-like protein homolog) inhibits [this gene product] [HINT, HPRD, IntAct, SPIKE; PMID 17112726, 17113138, 25173175, 26496610, 33961781, 35271311, 17145710]
ATR (Serine/threonine-protein kinase ATR) acts on [this gene product] [SPIKE; PMID 17478428]
CC2D1A (Coiled-coil and C2 domain-containing protein 1A) activates [this gene product] [SIGNOR; PMID 20171170]
ESCO1 (N-acetyltransferase ESCO1) activates [this gene product] [SPIKE; PMID 20331966]
PRSS21 (Testisin) activates [this gene product] [SIGNOR; PMID 11875078]
CTCF (Transcriptional repressor CTCF) induces transcription of [this gene product] [ARACNe-GTEx, ExTRI, PAZAR, TRRUST, DoRothEA confidence A; PMID 19369356, 19826084]
AR (Androgen receptor) regulates transcription of [this gene product] [HTRIdb; PMID 20610535]
E2F4 (Transcription factor E2F4) regulates transcription of [this gene product] [HTRIdb, PAZAR, ReMap, DoRothEA confidence B; PMID 17531812]
FOXP3 (Forkhead box protein P3) regulates transcription of [this gene product] [HTRIdb; PMID 20554955]
hsa-miR-92a-3p targets the mRNA of [this gene product] [miRTarBase; PMID 26482648]
Dephosphorylation at Ser175 by PLK1 [SIGNOR; PMID 15737063]
Phosphorylation at Ser175 by PLK1 [PhosphoSite]
Dephosphorylation at Ser454 by PLK1 [SIGNOR; PMID 15737063]
Phosphorylation at Ser454 by PLK1 [PhosphoSite, Reactome]
Binding partners, no direction known: CDC34 [InnateDB, Lit-BM-17; PMID 22145905]; DAPK3 [InnateDB, Lit-BM-17; PMID 22145905]; FHL3 [HINT, InnateDB, IntAct, Lit-BM-17; PMID 22145905, 25416956, 31515488]; PDS5A [HINT, IntAct, SPIKE; PMID 15855230, 17112726, 17113138, 26496610, 33961781]; PDS5B [HINT, IntAct, SPIKE; PMID 15855230, 17112726, 17113138, 22293751, 26496610, 33961781, 35271311]; PPP1R15A [InnateDB, Lit-BM-17; PMID 22145905]; SMC1A [BioGRID, HINT, HPRD, InnateDB, IntAct, Lit-BM-17, SPIKE, Wang; PMID 19308699, 10931856, 17112726, 17113138, 20818333, 22145905, 22885700, 23242214, 26496610, 32409525, 33961781, 35271311, 37536339, 11590136, 15737063, 21043528, 17145710]; SMC3 [DIP, HINT, IntAct, SPIKE, Wang; PMID 16802858, 22885700, 15855230, 17112726, 17113138, 17349791, 18235444, 20818333, 26496610, 32409525, 33961781, 35271311, 37536339, 17145710]; SSU72 [IntAct, Lit-BM-17; PMID 20818333]; STAG1 [HINT, HPRD, SPIKE, Wang; PMID 17112726, 17113138, 17962804, 22885700, 26496610, 29867216, 32409525, 32467316, 33961781, 35271311, 37536339, 11590136, 17145710]

Intercellular roles and location: intracellular
SIGNOR pathways: Acute Myeloid Leukemia

Target: RAD21
Identifier: O60216
Protein name: Double-strand-break repair protein rad21 homolog